Alpha-ketoglutarate-dependent dioxygenase AlkB (alkB, b2212, UniProt P05050); also called Alkylated DNA repair protein AlkB, DNA oxidative demethylase AlkB

Organism: Escherichia coli K-12 MG1655
EC: 1.14.11.33
Specific function: Dioxygenase that repairs alkylated DNA and RNA containing 3-methylcytosine or 1-methyladenine by oxidative demethylation. Has highest activity towards 3-methylcytosine. Has lower activity towards alkylated DNA containing ethenoadenine, and no detectable activity towards 1-methylguanine or 3-methylthymine. Accepts double-stranded and single-stranded substrates. Requires molecular oxygen, alpha-ketoglutarate and iron. Provides extensive resistance to alkylating agents such as MMS and DMS (SN2 agents), but not to MMNG and MNU (SN1 agents). Dioxygenase that repairs alkylated DNA and RNA containing 3-methylcytosine or 1-methyladenine by oxidative demethylation. Has highest activity towards 3-methylcytosine. Has lower activity towards alkylated DNA containing ethenoadenine, and no detectable activity towards 1-methylguanine or 3-methylthymine. Accepts double-stranded and single-stranded substrates. Requires molecular oxygen, alpha-ketoglutarate and iron. Provides extensive resistance to alkylating agents such as MMS and DMS (SN2 agents), but not to MMNG and MNU (SN1 agents).

Reactions
DNA-base-CH(3) + Oxoglutaric acid + Oxygen => DNA-base + Formaldehyde + Succinic acid + Carbon dioxide

Pathways
Collection of Reactions without pathways (PW001891)

Metabolites
1-Ethyladenine; Acetaldehyde; Adenine; Carbon dioxide; Formaldehyde; N1-Methyladenine; N3-Methylcytosine; Oxoglutaric acid; Oxygen; Succinic acid

References
PMID 12594517, PMID 9278503, PMID 7928996, PMID 3887409, PMID 12226668, PMID 16738553, PMID 20084272, PMID 9097040, PMID 3536913, PMID 18432238, PMID 21068844, PMID 16482161, PMID 19706517